MNXR122587: RXN-9018.c

Reaction: 3-methoxy-5-methylphenol (MNXM10055) + S-adenosyl-L-methionine (MNXM1363767) = S-adenosyl-L-homocysteine (MNXM1102167) + 3,5-dimethoxytoluene (MNXM14486) + H(+) (MNXM1)
Mass and charge balanced.
Compounds:
- 3-methoxy-5-methylphenol (MNXM10055; chebi:167432), C8H10O2, charge 0, SMILES COC1=CC(O)=CC(C)=C1
- S-adenosyl-L-methionine (MNXM1363767; chebi:59789), C15H23N6O5S, charge 1, SMILES C[S+](CC[C@H]([NH3+])C(=O)[O-])C[C@H]1O[C@@H](N2C=NC3=C2N=CN=C3N)[C@H](O)[C@@H]1O
- S-adenosyl-L-homocysteine (MNXM1102167; chebi:57856), C14H20N6O5S, charge 0, SMILES NC1=NC=NC2=C1N=CN2[C@@H]1O[C@H](CSCC[C@H]([NH3+])C(=O)[O-])[C@@H](O)[C@H]1O
- 3,5-dimethoxytoluene (MNXM14486; chebi:141217), C9H12O2, charge 0, SMILES COC1=CC(C)=CC(OC)=C1
- H(+) (MNXM1; mnx:PROTON), H, charge 1, SMILES [H+]
EC numbers: 2.1.1

The same reaction in each source database:
- MetaCyc RXN-9018: S-adenosyl-L-methionine + 3-methoxy-5-hydroxytoluene => H+ + 3,5-dimethoxytoluene + S-adenosyl-L-homocysteine
- Rhea 80567: 3-methoxy-5-methylphenol + S-adenosyl-L-methionine = 3,5-dimethoxytoluene + S-adenosyl-L-homocysteine + H(+)
- ModelSEED rxn25309 (RXN-9018.c): S-Adenosyl-L-methionine + 3-methoxy 5 hydroxytoluene = S-Adenosyl-homocysteine + H+ + 1,3-dimethoxy-5-methylbenzene
